MNXR102821: Phosphatidylinositol N-acetylglucosaminyltransferase

Reaction: UDP (MNXM1102128) + 6-(N-acetyl-alpha-D-glucosaminyl)-1-phosphatidyl-1D-myo-inositol(1-) (MNXM741481) = UDP-N-acetyl-alpha-D-glucosamine (MNXM1104529) + 1-phosphatidyl-1D-myo-inositol(1-) (MNXM730338)
Not balanced or not checked.
Compounds:
- UDP (MNXM1102128; chebi:58223), C9H11N2O12P2, charge -3, SMILES O=C1C=CN([C@@H]2O[C@H](COP(=O)([O-])OP(=O)([O-])[O-])[C@@H](O)[C@H]2O)C(=O)N1
- 6-(N-acetyl-alpha-D-glucosaminyl)-1-phosphatidyl-1D-myo-inositol(1-) (MNXM741481; biggM:acgpail_cho)
- UDP-N-acetyl-alpha-D-glucosamine (MNXM1104529; chebi:57705), C17H25N3O17P2, charge -2, SMILES CC(=O)N[C@H]1[C@@H](OP(=O)([O-])OP(=O)([O-])OC[C@H]2O[C@@H](N3C=CC(=O)NC3=O)[C@H](O)[C@@H]2O)O[C@H](CO)[C@@H](O)[C@@H]1O
- 1-phosphatidyl-1D-myo-inositol(1-) (MNXM730338; biggM:pail_cho)

The same reaction in each source database:
- BiGG PIACGT_cho (Phosphatidylinositol N-acetylglucosaminyltransferase): H+ + UDP C9H11N2O12P2 + 6-(N-acetyl-alpha-D-glucosaminyl)-1-phosphatidyl-1D-myo-inositol(1-) = UDP-N-acetyl-D-glucosamine + 1-phosphatidyl-1D-myo-inositol(1-)
